Tropacocaine
KEGG compound C10848

## Properties
  Formula: C15H19NO2
  Exact mass: 245.1416
  Mol weight: 245.32

## Classification
  Phytochemical compounds > Alkaloids > Alkaloids derived from ornithine > Tropane alkaloids

## Cross-references
  CAS: 537-26-8
  PubChem: 13031
  KNApSAcK: C00002305
  NIKKAJI: J6.360F
